Role of fructose in lipogenesis
Fructose: A Key Factor in the Development of Metabolic Syndrome and Hypertension. Zeid Khitan, et al. J Nutr Metab. 2013;2013:682673. PMC3677638, F2

Role of fructose in lipogenesis. Glyceraldehyde-3-P continues downstream in the glycolysis pathway forming pyruvate which enters the mitochondria and is further metabolized to acetyl-CoA by pyruvate dehydrogenase. Acetyl-CoA enters the citric acid cycle by combining with oxaloacetate to form citrate. In the well fed state, citrate can be transported to the cytosol, providing CoA necessary for lipogenesis.
